EC 3.4.24.70: oligopeptidase A

Reaction catalysed:
- Hydrolysis of oligopeptides, with broad specificity. Gly or Ala commonly occur as P1 or P1' residues, but more distant residues are also important, as is shown by the fact that Z-Gly-Pro-Gly-|-Gly-Pro-Ala is cleaved, but not Z-(Gly)(5)
Comments:
- Differs from thimet oligopeptidase in lack of thiol activation.
- Belongs to peptidase family M3.
Class: Hydrolases (EC 3.-.-.-) > Acting on peptide bonds (peptidases) (EC 3.4.-.-) > Metalloendopeptidases (EC 3.4.24.-)
Cofactors recorded on its proteins: Zn(2+) (5)

Swiss-Prot proteins (5 in 4 organisms):
- Arabidopsis thaliana (Mouse-ear cress): CYOP (Q949P2), OOP (Q94AM1)
- Escherichia coli (strain K12): prlC (P27298)
- Haemophilus influenzae (strain ATCC 51907 / DSM 11121 / KW20 / Rd): prlC (P44573)
- Salmonella typhimurium (strain LT2 / SGSC1412 / ATCC 700720): prlC (P27237)
